microRNA: hsa-miR-7843-5p
Species: Homo sapiens
Database: miRTarBase
Content: experimentally tested microRNA to target interactions; genes are those of the organism named

Weak evidence from HITS-CLIP, PMID 19536157 (4):
CDCA4, CDH5, LCE1A, SNX12

Weak evidence from HITS-CLIP, PMID 23313552 (5):
- MAU2 (MAU2 sister chromatid cohesion factor)
- DCUN1D5 (defective in cullin neddylation 1 domain containing 5)
- ATP1B3 (ATPase Na+/K+ transporting subunit beta 3)
- SRCAP (Snf2 related CREBBP activator protein)
- FOLR1 (folate receptor alpha)

Weak evidence from HITS-CLIP, PMID 23824327 (5):
- PMEPA1 (prostate transmembrane protein, androgen induced 1)
- MPHOSPH8 (M-phase phosphoprotein 8)
- XKR4 (XK related 4)
- THBD (thrombomodulin)
- IQSEC1 (IQ motif and Sec7 domain ArfGEF 1)

Weak evidence from HITS-CLIP, PMID 27418678 (1):
SH3TC2

Weak evidence from PAR-CLIP, PMID 20371350 (3):
BCL2L12, SLC6A9, ZNF322P1

Weak evidence from PAR-CLIP, PMID 21572407 (3):
- SH3GLB1 (SH3 domain containing GRB2 like, endophilin B1)
- AURKA (aurora kinase A)
- ZMAT4 (zinc finger matrin-type 4)

Weak evidence from PAR-CLIP, PMID 22012620 (5):
RBMS2, CRIPTO3, FRK, PUM2, N4BP1

Weak evidence from PAR-CLIP, PMID 22100165 (3):
- AGO1 (argonaute RISC component 1)
- AIRIM (AFG2 interacting ribosome maturation factor)
- CTIF (cap binding complex dependent translation initiation factor)

Weak evidence from PAR-CLIP, PMID 22291592 (1):
KMT2A

Weak evidence from PAR-CLIP, PMID 23446348 (7):
- NABP1 (nucleic acid binding protein 1)
- CDKN1B (cyclin dependent kinase inhibitor 1B)
- YTHDF3 (YTH N6-methyladenosine RNA binding protein F3)
- FBXO41 (F-box protein 41)
- EVX1 (even-skipped homeobox 1)
- SMUG1 (single-strand-selective monofunctional uracil-DNA glycosylase 1)
- NUP62 (nucleoporin 62)

Weak evidence from PAR-CLIP, PMID 23592263 (43):
- ALS2CL (ALS2 C-terminal like)
- AMER1 (APC membrane recruitment protein 1)
- AMOTL2 (angiomotin like 2)
- ATP6V0A2 (ATPase H+ transporting V0 subunit a2)
- ATXN7L3B (ataxin 7 like 3B)
- BCL7B (BAF chromatin remodeling complex subunit BCL7B)
- BICRAL (BICRA like chromatin remodeling complex associated protein)
- CAVIN1 (caveolae associated protein 1)
- CBX5 (chromobox 5)
- CDC42SE1 (CDC42 small effector 1)
- CTDNEP1 (CTD nuclear envelope phosphatase 1)
- DNM2 (dynamin 2)
- EXT2 (exostosin glycosyltransferase 2)
- GJB1 (gap junction protein beta 1)
- GXYLT2 (glucoside xylosyltransferase 2)
- HOXC4 (homeobox C4)
- KCNH1 (potassium voltage-gated channel subfamily H member 1)
- KMT2D (lysine methyltransferase 2D)
- LMNB2 (lamin B2)
- MARK2 (microtubule affinity regulating kinase 2)
- MEX3A (mex-3 RNA binding family member A)
- MIDN (midnolin)
- NEUROD2 (neuronal differentiation 2)
- NOC2L (NOC2 like nucleolar associated transcriptional repressor)
- PACSIN1 (protein kinase C and casein kinase substrate in neurons 1)
- PPM1L (protein phosphatase, Mg2+/Mn2+ dependent 1L)
- REEP5 (receptor accessory protein 5)
- RGMB (repulsive guidance molecule BMP co-receptor b)
- RPL13A (ribosomal protein L13a)
- RPS24 (ribosomal protein S24)
- SDC2 (syndecan 2)
- SRSF1 (serine and arginine rich splicing factor 1)
- SSTR1 (somatostatin receptor 1)
- SUV39H1 (SUV39H1 histone lysine methyltransferase)
- SYT7 (synaptotagmin 7)
- TBC1D2B (TBC1 domain family member 2B)
- TIMM22 (translocase of inner mitochondrial membrane 22)
- TMEM109 (transmembrane protein 109)
- TMPRSS5 (transmembrane serine protease 5)
- TXNIP (thioredoxin interacting protein)
- UPK2 (uroplakin 2)
- ZNF444 (zinc finger protein 444)
- ZSWIM4 (zinc finger SWIM-type containing 4)

Weak evidence from PAR-CLIP, PMID 24398324 (4):
- RAB25 (RAB25, member RAS oncogene family)
- SOD2 (superoxide dismutase 2)
- GIGYF1 (GRB10 interacting GYF protein 1)
- CCNL1 (cyclin L1)

Weak evidence from PAR-CLIP, PMID 26701625 (37):
ACACA, BCL2L1, BSN, CAPS, CBX6, CDKN1A, CHCHD10, FKBP8, FZR1, GAN, GDF15, LDB1, LUZP1, MLLT1, NACC2, NFE2L1, NPLOC4, NR1H2, NUMBL, PLAGL2, PRSS8, RANGAP1, RCOR1, REEP4, RHBDF2,
RHOG, RPAP1, SBNO1, SEC61A1, SLC25A22, SOCS7, SOWAHC, TFAP2A, TM9SF4, TPI1, TRPV2, TTYH3

Weak evidence from PAR-CLIP, PMID 27292025 (12):
- POTEM (POTE ankyrin domain family member M)
- RPL41 (ribosomal protein L41)
- NUDT3 (nudix hydrolase 3)
- EIF5AL1 (eukaryotic translation initiation factor 5A like 1)
- ABCG4 (ATP binding cassette subfamily G member 4)
- RUBCNL (rubicon like autophagy enhancer)
- ARL6IP1 (ARL6 interacting reticulophagy regulator 1)
- ZNF614 (zinc finger protein 614)
- POTEG (POTE ankyrin domain family member G)
- LINC03040 (long independently transcribed non-coding RNA 3040)
- DRG1 (developmentally regulated GTP binding protein 1)
- MCFD2 (multiple coagulation factor deficiency 2, ER cargo receptor complex subunit)
